# Cytokine Type 2 receptors
Organism: Homo sapiens
Source: HPMR, mainclass

Members (11):
1. IFNAR1, IFNAR2, IFNGR1, IFNGR2, IFNLR1, IL10RA, IL10RB, IL20RA, IL20RB, IL22RA1, IL22RA2